Operon: pyrLBI
Species: Escherichia coli K-12 MG1655
Database: RegulonDB 14.5
Location: 4470986-4472533, reverse strand
Promoter sequences: the transcription start is the capital letter

Genes in order:
1. pyrL (b4246): pyrBI operon leader peptide
2. pyrB (b4245): aspartate carbamoyltransferase catalytic subunit
3. pyrI (b4244): aspartate carbamoyltransferase, PyrI subunit

Transcription units:
- pyrL, pyrB, pyrI, from promoter pyrLp2, start -20 from pyrL, sequence gcgctgacaaaatattgcatcaaatgcttgcgccgcttctgacgatgagtataatgccggAcaatttgccgggaggatgta; repressed by ppGpp; ends at a mapped terminator. Weak evidence, PMID 6294470, 7517939, 2991885, 2656651, 3044790, 6300835, 3928602.
- pyrL, pyrB, pyrI, from promoter pyrLp1, start -212 from pyrL, sequence gttagccgttcgctttcacactccgccctataagtcggatgaatggaataaaatgcatatCtgattgcgtgaaagtgaaaa; ends at a mapped terminator. Weak evidence, PMID 6294470, 7517939, 2991885, 2656651, 28644990, 3044790, 6300835, 3928602.
